MNXR191696: reaction in the MetaNetX namespace

Reaction: UDP + beta-D-GlcA-(1->3)-alpha-D-GalNAc-(1->6)-alpha-D-GalNAc-PP-Und + H(+) = UDP-alpha-D-glucuronate + alpha-D-GalNAc-(1->6)-alpha-D-GalNAc-diphospho-ditrans,octacis-undecaprenol
Mass and charge balanced.
EC numbers: 2.4.1

The same reaction in each source database:
- MetaCyc RXN-18066: UDP-alpha-D-glucuronate + alpha-D-GalNAc-(1->6)-alpha-D-GalNAc-diphospho-ditrans,octacis-undecaprenol => UDP + beta-D-GlcA-(1->3)-alpha-D-GalNAc-(1->6)-alpha-D-GalNAc-PP-Und + H+
- ModelSEED rxn43267: UDPglucuronate + N-acetyl-alpha-D-galactosaminyl-(1->6)-N-acetyl-alpha-D-galactosaminyl-diphospho-ditrans,octacis-undecaprenol = UDP + beta-D-GlcA-(1->3)-alpha-D-GalNAc-(1->6)-alpha-D-GalNAc-diphospho-ditrans,octacis-undecaprenol
